Published model iSyn669: Reactions with no subsystem (part 2 of 3)
Organism: an organism that the file does not name
853 reactions.

- 3-oxohexadecanoyl-[acyl-carrier protein] C16H29O2SR + H+ + NADP+ ⇌ NADPH + (R)-3-Hydroxypalmitoyl-[acyl-carrier protein] C16H31O2SR in the cell. 1.1.1.100g, no gene assigned.
- (R)-3-Hydroxypalmitoyl-[acyl-carrier protein] C16H31O2SR ⇌ H2O + trans-hexadec-2-enoyl-[acyl-carrier protein] C16H29OSR in the cell. 4.2.1.-g, no gene assigned.
- H+ + NAD+ + trans-hexadec-2-enoyl-[acyl-carrier protein] C16H29OSR ⇌ NADH + hexadecanoyl-[acyl-carrier protein] C16H31OSR in the cell. 1.3.1.9g, no gene assigned.
- a malonyl-ACP + hexadecanoyl-[acyl-carrier protein] C16H31OSR → 3-oxooctadecanoyl-[acp] C18H33O2SR + CO2 + an [acyl-carrier protein] in the cell. 2.3.1.179i, no gene assigned.
- 3-oxooctadecanoyl-[acp] C18H33O2SR + H+ + NADP+ ⇌ 3-Hydroxyoctadecanoyl-[acp] C18H35O2SR + NADPH in the cell. 1.1.1.100h, no gene assigned.
- 3-Hydroxyoctadecanoyl-[acp] C18H35O2SR ⇌ H2O + trans-octadec-2-enoyl-[acp] C18H33OSR in the cell. 4.2.1.-h, no gene assigned.
- H+ + NAD+ + trans-octadec-2-enoyl-[acp] C18H33OSR ⇌ NADH + octadecanoyl-[acyl-carrier protein] C18H35OSR in the cell. 1.3.1.9h, no gene assigned.
- 2 H+ + O2 + octadecanoyl-[acyl-carrier protein] C18H35OSR ⇌ (9Z)-octadecanoyl-[acyl-carrier protein] C18H33OSR + H2O in the cell. 1.14.19.1b, no gene assigned.
- (9Z)-octadecanoyl-[acyl-carrier protein] C18H33OSR + NADPH + O2 ⇌ (9Z,12Z)-octadecadienoyl-[acyl-carrier protein] C18H31OSR + 2 H2O + H+ + NADP+ in the cell. 1.14.19.-a, no gene assigned.
- (9Z,12Z)-octadecadienoyl-[acyl-carrier protein] C18H31OSR + NADPH + O2 ⇌ (9Z,12Z,15Z)-octadecadienoyl-[acyl-carrier protein] C18H29OSR + 2 H2O + H+ + NADP+ in the cell. 1.14.19.-b, no gene assigned.
- (9Z,12Z,15Z)-octadecadienoyl-[acyl-carrier protein] C18H29OSR + H2O → (9Z,12Z,15Z)-octadecanoic acid + an [acyl-carrier protein] in the cell. 3.1.2.14j, no gene assigned.
- (9Z,12Z,15Z)-octadecanoic acid → (9Z,12Z,15Z)18C-lipidbm in the cell. (9Z,12Z,15Z)18C-lipidbm, no gene assigned.
- acetyl-CoA + an [acyl-carrier protein] → CO2 + an acetyl-ACP + CoA in the cell. 2.3.1.41a, no gene assigned.
- a malonyl-ACP + an acetyl-ACP → CO2 + acetoacetyl-[acp] C4H5O2SR + an [acyl-carrier protein] in the cell. 2.3.1.179b, no gene assigned.
- a malonyl-ACP + an acetyl-ACP → CO2 + acetoacetyl-[acp] C4H5O2SR + an [acyl-carrier protein] in the cell. 2.3.1.180b, no gene assigned.
- (9Z,12Z)-octadecadienoyl-[acyl-carrier protein] C18H31OSR + H2O → (9Z,12Z)-octadecanoic acid + an [acyl-carrier protein] in the cell. 3.1.2.14i, no gene assigned.
- (9Z,12Z)-octadecanoic acid → (9Z,12Z)18C-lipidbm in the cell. (9Z,12Z)18C-lipidbm, no gene assigned.
- (9Z)-octadecanoyl-[acyl-carrier protein] C18H33OSR + NADPH + O2 ⇌ (6Z,9Z)-octadecadienoyl-[acyl-carrier protein] C18H31OSR + 2 H2O + H+ + NADP+ in the cell. 1.14.19.-c, no gene assigned.
- (6Z,9Z)-octadecadienoyl-[acyl-carrier protein] C18H31OSR + NADPH + O2 ⇌ (6Z,9Z,12Z)-octadecadienoyl-[acyl-carrier protein] C18H29OSR + 2 H2O + H+ + NADP+ in the cell. 1.14.19.-d, no gene assigned.
- (6Z,9Z,12Z)-octadecadienoyl-[acyl-carrier protein] C18H29OSR + NADPH + O2 ⇌ (6Z,9Z,12Z,15Z)-octadecadienoyl-[acyl-carrier protein] C18H27OSR + 2 H2O + H+ + NADP+ in the cell. 1.14.19.-e, no gene assigned.
- (6Z,9Z,12Z,15Z)-octadecadienoyl-[acyl-carrier protein] C18H27OSR + H2O → (6Z,9Z,12Z,15Z)-octadecanoic acid + an [acyl-carrier protein] in the cell. 3.1.2.14m, no gene assigned.
- (6Z,9Z,12Z,15Z)-octadecanoic acid → (6Z,9Z,12Z,15Z)18C-lipidbm in the cell. (6Z,9Z,12Z,15Z)18C-lipidbm, no gene assigned.
- (6Z,9Z,12Z)-octadecadienoyl-[acyl-carrier protein] C18H29OSR + H2O → (6Z,9Z,12Z)-octadecanoic acid + an [acyl-carrier protein] in the cell. 3.1.2.14l, no gene assigned.
- (6Z,9Z,12Z)-octadecanoic acid → (6Z,9Z,12Z)18C-lipidbm in the cell. (6Z,9Z,12Z)18C-lipidbm, no gene assigned.
- (6Z,9Z)-octadecadienoyl-[acyl-carrier protein] C18H31OSR + H2O → (6Z,9Z)-octadecanoic acid + an [acyl-carrier protein] in the cell. 3.1.2.14k, no gene assigned.
- (6Z,9Z)-octadecanoic acid → (6Z,9Z)18C-lipidbm in the cell. (6Z,9Z)18C-lipidbm, no gene assigned.
- (9Z)-octadecanoyl-[acyl-carrier protein] C18H33OSR + H2O → (9Z)-octadecanoic acid + an [acyl-carrier protein] in the cell. 3.1.2.14h, no gene assigned.
- (9Z)-octadecanoic acid → (9Z)18C-lipidbm in the cell. (9Z)18C-lipidbm, no gene assigned.
- H2O + octadecanoyl-[acyl-carrier protein] C18H35OSR → an [acyl-carrier protein] + octadecanoic acid in the cell. 3.1.2.14g, no gene assigned.
- octadecanoic acid → 18C-lipidbm in the cell. 18C-lipidbm, no gene assigned.
- 2 H+ + O2 + hexadecanoyl-[acyl-carrier protein] C16H31OSR ⇌ (9Z)-hexadecanoyl-[acyl-carrier protein] C16H31OSR + H2O in the cell. 1.14.19.1a, no gene assigned.
- (9Z)-hexadecanoyl-[acyl-carrier protein] C16H31OSR + H2O → (9Z)-hexadecanoic acid + an [acyl-carrier protein] in the cell. 3.1.2.14f, no gene assigned.
- (9Z)-hexadecanoic acid → (9Z)16C-lipidbm in the cell. (9Z)16C-lipidbm, no gene assigned.
- H2O + hexadecanoyl-[acyl-carrier protein] C16H31OSR → an [acyl-carrier protein] + hexadecanoic acid in the cell. 3.1.2.14e, no gene assigned.
- hexadecanoic acid → 16C-lipidbm in the cell. 16C-lipidbm, no gene assigned.
- H2O + tetradecanoyl-[acyl-carrier protein] C14H27OSR → an [acyl-carrier protein] + tetradecanoic acid in the cell. 3.1.2.14d, no gene assigned.
- tetradecanoic acid → 14C-lipidbm in the cell. 14C-lipidbm, no gene assigned.
- a malonyl-ACP + tetradecanoyl-[acyl-carrier protein] C14H27OSR → 3-oxohexadecanoyl-[acyl-carrier protein] C16H29O2SR + CO2 + an [acyl-carrier protein] in the cell. 2.3.1.179h, no gene assigned.
- a malonyl-ACP + tetradecanoyl-[acyl-carrier protein] C14H27OSR → 3-oxohexadecanoyl-[acyl-carrier protein] C16H29O2SR + CO2 + an [acyl-carrier protein] in the cell. 2.3.1.180h, no gene assigned.
- H2O + dodecanoyl-[acyl-carrier protein] C12H23OSR → an [acyl-carrier protein] + dodecanoic acid in the cell. 3.1.2.14c, no gene assigned.
- dodecanoic acid → 12C-lipidbm in the cell. 12C-lipidbm, no gene assigned.
- a malonyl-ACP + dodecanoyl-[acyl-carrier protein] C12H23OSR → 3-oxotetradecanoyl-[acyl-carrier protein] C14H25O2SR + CO2 + an [acyl-carrier protein] in the cell. 2.3.1.179g, no gene assigned.
- a malonyl-ACP + dodecanoyl-[acyl-carrier protein] C12H23OSR → 3-oxotetradecanoyl-[acyl-carrier protein] C14H25O2SR + CO2 + an [acyl-carrier protein] in the cell. 2.3.1.180g, no gene assigned.
- H2O + decanoyl-[acyl-carrier protein] C10H19OSR → an [acyl-carrier protein] + decanoic acid in the cell. 3.1.2.14b, no gene assigned.
- decanoic acid → 10C-lipidbm in the cell. 10C-lipidbm, no gene assigned.
- a malonyl-ACP + decanoyl-[acyl-carrier protein] C10H19OSR → 3-oxododecanoyl-[acyl-carrier protein] C12H21O2SR + CO2 + an [acyl-carrier protein] in the cell. 2.3.1.179f, no gene assigned.
- a malonyl-ACP + decanoyl-[acyl-carrier protein] C10H19OSR → 3-oxododecanoyl-[acyl-carrier protein] C12H21O2SR + CO2 + an [acyl-carrier protein] in the cell. 2.3.1.180f, no gene assigned.
- H2O + octanoyl-[acyl-carrier protein] C8H15OSR → an [acyl-carrier protein] + octanoic acid in the cell. 3.1.2.14a, no gene assigned.
- octanoic acid → 8C-lipidbm in the cell. 8C-lipidbm, no gene assigned.
- a malonyl-ACP + octanoyl-[acyl-carrier protein] C8H15OSR → 3-oxodecanoyl-[acyl-carrier protein] C10H17O2SR + CO2 + an [acyl-carrier protein] in the cell. 2.3.1.179e, no gene assigned.
- a malonyl-ACP + octanoyl-[acyl-carrier protein] C8H15OSR → 3-oxodecanoyl-[acyl-carrier protein] C10H17O2SR + CO2 + an [acyl-carrier protein] in the cell. 2.3.1.180e, no gene assigned.
- 2 S0 + 2 S-adenosyl-L-methionine + octanoyl-[acyl-carrier protein] C8H15OSR → 2 5'-deoxyadenosine + 2 L-methionine + lipoyl-[acyl carrier protein] C8H13OS3R in the cell. 2.8.1.8b, no gene assigned.
- a protein + lipoyl-[acyl carrier protein] C8H13OS3R → a protein-N-6-lipoyl-lysine + an [acyl-carrier protein] in the cell. 2.3.1.181b, no gene assigned.
- a protein-N-6-lipoyl-lysine → PLipLysbm in the cell. PLipLysbm, no gene assigned.
- a malonyl-ACP + hexanoyl-[acyl-carrier protein] C6H11OSR → 3-oxooctanoyl-[acyl-carrier protein] C8H13O2SR + CO2 + an [acyl-carrier protein] in the cell. 2.3.1.179d, no gene assigned.
- a malonyl-ACP + hexanoyl-[acyl-carrier protein] C6H11OSR → 3-oxooctanoyl-[acyl-carrier protein] C8H13O2SR + CO2 + an [acyl-carrier protein] in the cell. 2.3.1.180d, no gene assigned.
- a malonyl-ACP + butyryl-[acyl-carrier protein] C4H7OSR → 3-oxohexanoyl-[acyl-carrier protein] C6H9O2SR + CO2 + an [acyl-carrier protein] in the cell. 2.3.1.179c, no gene assigned.
- a malonyl-ACP + butyryl-[acyl-carrier protein] C4H7OSR → 3-oxohexanoyl-[acyl-carrier protein] C6H9O2SR + CO2 + an [acyl-carrier protein] in the cell. 2.3.1.180c, no gene assigned.
- a protein + lipoyl-AMP → AMP + a protein-N-6-lipoyl-lysine in the cell. 2.7.7.63b, no gene assigned.
- a protein + 2 hydrogen sulfide H2s ⇌ a protein disulfide in the cell. a protein disulfide R1Protein2R2R3S2, no gene assigned.
- H2O + cysteinylglycine → L-cysteine + glycine in the cell. 3.4.11.2a, no gene assigned.
- ATP + L-cysteine + L-glutamate → ADP + L-gamma-glutamylcysteine + diphosphate in the cell. 6.3.2.2, no gene assigned.
- ATP + L-gamma-glutamylcysteine + glycine → ADP + glutathione + phosphate O4P in the cell. 6.3.2.3, no gene assigned.
- S-lactoyl-glutathione ⇌ glutathione + methylglyoxal in the cell. 4.4.1.5, no gene assigned.
- glutathione → L-glutamate + cysteinylglycine in the cell. 2.3.2.2a, no gene assigned.
- L-glutamate + N-acetyl-L-ornithine ⇌ L-ornithine + N-acetyl-L-glutamate in the cell. 2.3.1.35, no gene assigned.
- ATP + N-acetyl-L-glutamate → ADP + N-acetylglutamyl-phosphate in the cell. 2.7.2.8, no gene assigned.
- L-glutamate + acetyl-CoA → N-acetyl-L-glutamate + CoA in the cell. 2.3.1.1, no gene assigned.
- L-glutamate + glutathione → (5-L-glutamyl)-L-glutamate + cysteinylglycine in the cell. 2.3.2.2j, no gene assigned.
- (5-L-glutamyl)-L-glutamate → 5-oxoproline + L-glutamate in the cell. 2.3.2.4i, no gene assigned.
- L-glutamine + fructose-6-phosphate ⇌ D-glucosamine-6-phosphate + L-glutamate in the cell. 2.6.1.16, no gene assigned.
- D-glucosamine-6-phosphate → D-glucosamine 1-phosphate in the cell. 5.4.2.10, no gene assigned.
- D-glucosamine 1-phosphate + acetyl-CoA → N-acetyl-glucosamine-1-phosphate + CoA in the cell. 2.3.1.157, no gene assigned.
- N-acetyl-glucosamine-1-phosphate + UTP ⇌ UDP-N-acetyl-D-glucosamine + diphosphate in the cell. 2.7.7.23, no gene assigned.
- UDP-N-acetyl-D-glucosamine + phosphoenolpyruvate ⇌ UDP-GlcNAc-enolpyruvate + phosphate O4P in the cell. 2.5.1.7, no gene assigned.
- H+ + NADP+ + UDP-N-acetylmuramate ⇌ NADPH + UDP-GlcNAc-enolpyruvate in the cell. 1.1.1.158, no gene assigned.
- H2O + alpha-ribazole-5'-P ⇌ alpha-ribazole + phosphate O4P in the cell. 3.1.3.73, no gene assigned.
- adenosylcobinamide-GDP + alpha-ribazole → GMP + coenzyme B12 in the cell. 2.7.8.26, no gene assigned.
- ATP + GMP ⇌ ADP + GDP in the cell. 2.7.4.8a, no gene assigned.
- GMP → GMPbm in the cell. GMP, no gene assigned.
- coenzyme B12 → B12bm in the cell. B12bm, no gene assigned.
- a glycogen_n1 + phosphate O4P → a glycogen_n + alpha-D-glucose 1-phosphate in the cell. 2.4.1.1, no gene assigned.
- ADP-D-glucose + a glycogen_n → ADP + a glycogen_n1 in the cell. 2.4.1.21b, no gene assigned.
- a 1,4-alpha-D-glucan_n + a glycogen_n1 ⇌ a 1,4-alpha-D-glucan_n1 + a glycogen_n in the cell. 2.4.1.18, no gene assigned.
- 2 ADP-D-glucose + a 1,4-alpha-D-glucan_n1 → a glycogen_n in the cell. glycsyn, no gene assigned.
- a glycogen_n1 → Glycbm in the cell. Glycbm, no gene assigned.
- ATP + alpha-D-glucose 1-phosphate → ADP-D-glucose + diphosphate in the cell. 2.7.7.27, no gene assigned.
- 2 ADP-D-glucose → a 1,4-alpha-D-glucan_n in the cell. a-glucansyn, no gene assigned.
- ADP-D-glucose + a 1,4-alpha-D-glucan_n → ADP + a 1,4-alpha-D-glucan_n1 in the cell. 2.4.1.21a, no gene assigned.
- ADP-D-glucose + sn-glycerol-3-phosphate ⇌ 2-(beta-D-glucosyl)-sn-glycerol-3-phosphate + ADP in the cell. 2.4.1.213, no gene assigned.
- 2-(beta-D-glucosyl)-sn-glycerol-3-phosphate + H2O → 2-(beta-D-glucosyl)-sn-glycerol + phosphate O4P in the cell. 3.1.3.69, no gene assigned.
- alpha-D-glucose 1-phosphate ⇌ alpha-D-glucose 6-phosphate in the cell. 5.4.2.2, no gene assigned.
- alpha-D-glucose 6-phosphate ⇌ fructose-6-phosphate in the cell. 5.3.1.9c, no gene assigned.
- ATP + fructose ⇌ ADP + fructose-6-phosphate in the cell. 2.7.1.4, no gene assigned.
- D-mannose-6-phosphate ⇌ fructose-6-phosphate in the cell. 5.3.1.8, no gene assigned.
- UDP-D-glucose + fructose-6-phosphate → UDP + sucrose-6-phosphate in the cell. 2.4.1.14, no gene assigned.
- N-acetyl-D-mannosamine + UTP ⇌ UDP-N-acetyl-D-glucosamine + diphosphate in the cell. 5.1.3.14a, no gene assigned.
- UDP-N-acetyl-D-mannosamine ⇌ UDP-N-acetyl-D-glucosamine in the cell. 5.1.3.14b, no gene assigned.
- UDP-N-acetyl-D-glucosamine + undecaprenyl-diphospho-N-acetylmuramoyl-L-alanyl-D-glutamyl-meso-2,6-diaminopimeloyl-D-alanyl-D-alanine → UDP + undecaprenyl-diphospho-N-acetylmuramoyl-(N-acetylglucosamine)-L-alanyl-D-glutamyl-meso-2,6-diaminopimeloyl-D-alanyl-D-alanine in the cell. 2.4.1.227a, no gene assigned.
- ATP + ammonia H3N + undecaprenyl-diphospho-N-acetylmuramoyl-(N-acetylglucosamine)-L-alanyl-D-glutamyl-meso-2,6-diaminopimeloyl-D-alanyl-D-alanine → ADP + phosphate O4P + undecaprenyl-diphospho-N-acetylmuramoyl-(N-acetylglucosamine)-L-alanyl-D-glutaminyl-meso-2,6-diaminopimeloyl-D-alanyl-D-alanine in the cell. 6.3.1.2b, no gene assigned.
- glycyl-tRNAgly + undecaprenyl-diphospho-N-acetylmuramoyl-(N-acetylglucosamine)-L-alanyl-D-glutaminyl-meso-2,6-diaminopimeloyl-D-alanyl-D-alanine ⇌ undecaprenyl-diphospho-N-acetylmuramoyl-(N-acetylglucosamine)-L-alanyl-D-glutaminyl-meso-2,6-diaminopimeloyl-(glycyl)5-D-alanyl-D-alanine in the cell. 2.3.2.10a, no gene assigned.
- undecaprenyl-diphospho-N-acetylmuramoyl-(N-acetylglucosamine)-L-alanyl-D-glutaminyl-meso-2,6-diaminopimeloyl-(glycyl)5-D-alanyl-D-alanine → peptidoglycan + undecaprenyl diphosphate in the cell. peptidoglycan_syna, no gene assigned.
- peptidoglycan → PepGlycbm in the cell. PepGlycbm, no gene assigned.
- H2O + undecaprenyl diphosphate → phosphate O4P + undecaprenyl phosphate in the cell. 3.6.1.27, no gene assigned.
- UDPMurAc(oyl-L-Ala-D-gamma-Glu-L-Lys-D-Ala-D-Ala) + undecaprenyl phosphate → MurAc(oyl-L-Ala-D-gamma-Glu-L-Lys-D-Ala-D-Ala)-diphospho-undecaprenol + UMP in the cell. 2.7.8.13b, no gene assigned.
- MurAc(oyl-L-Ala-D-gamma-Glu-L-Lys-D-Ala-D-Ala)-diphospho-undecaprenol + UDP-N-acetyl-D-glucosamine → UDP + undecaprenyl-diphospho-N-acetylmuramoyl-(N-acetylglucosamine)-L-alanyl-gamma-D-glutamyl-L-lysyl-D-alanyl-D-alanine in the cell. 2.4.1.227b, no gene assigned.
- ATP + ammonia H3N + undecaprenyl-diphospho-N-acetylmuramoyl-(N-acetylglucosamine)-L-alanyl-gamma-D-glutamyl-L-lysyl-D-alanyl-D-alanine → ADP + phosphate O4P + undecaprenyl-diphospho-N-acetylmuramoyl-(N-acetylglucosamine)-L-alanyl-D-isoglutaminyl-L-lysyl-D-alanyl-D-alanine in the cell. 6.3.1.2c, no gene assigned.
- glycyl-tRNAgly + undecaprenyl-diphospho-N-acetylmuramoyl-(N-acetylglucosamine)-L-alanyl-D-isoglutaminyl-L-lysyl-D-alanyl-D-alanine ⇌ undecaprenyl-diphospho-N-acetylmuramoyl-(N-acetylglucosamine)-L-alanyl-D-isoglutaminyl-L-lysyl-(glycyl)5-D-alanyl-D-alanine in the cell. 2.3.2.10b, no gene assigned.
- undecaprenyl-diphospho-N-acetylmuramoyl-(N-acetylglucosamine)-L-alanyl-D-isoglutaminyl-L-lysyl-(glycyl)5-D-alanyl-D-alanine → peptidoglycan + undecaprenyl diphosphate in the cell. peptidoglycan_synb, no gene assigned.
- UMP → UMPbm in the cell. UMP, no gene assigned.
- UDP-N-acetylmuramoyl-L-alanyl-D-glutamyl-L-lysyl-D-alanyl-D-alanine + undecaprenyl phosphate → UMP + undecaprenyl-diphospho-N-acetylmuramoyl-L-alanyl-D-glutamyl-L-lysyl-D-alanyl-D-alanine in the cell. 2.7.8.13c, no gene assigned.
- UDP-N-acetyl-D-glucosamine + undecaprenyl-diphospho-N-acetylmuramoyl-L-alanyl-D-glutamyl-L-lysyl-D-alanyl-D-alanine → UDP + undecaprenyl-diphospho-N-acetylmuramoyl-(N-acetylglucosamine)-L-alanyl-D-glutamyl-L-lysyl-D-alanyl-D-alanine in the cell. 2.4.1.227c, no gene assigned.
- ATP + ammonia H3N + undecaprenyl-diphospho-N-acetylmuramoyl-(N-acetylglucosamine)-L-alanyl-D-glutamyl-L-lysyl-D-alanyl-D-alanine → ADP + phosphate O4P + undecaprenyl-diphospho-N-acetylmuramoyl-(N-acetylglucosamine)-L-alanyl-D-glutaminyl-L-lysyl-D-alanyl-D-alanine in the cell. 6.3.1.2d, no gene assigned.
- glycyl-tRNAgly + undecaprenyl-diphospho-N-acetylmuramoyl-(N-acetylglucosamine)-L-alanyl-D-glutaminyl-L-lysyl-D-alanyl-D-alanine ⇌ undecaprenyl-diphospho-N-acetylmuramoyl-(N-acetylglucosamine)-L-alanyl-D-glutaminyl-L-lysyl-(glycyl)5-D-alanyl-D-alanine in the cell. 2.3.2.10c, no gene assigned.
- undecaprenyl-diphospho-N-acetylmuramoyl-(N-acetylglucosamine)-L-alanyl-D-glutaminyl-L-lysyl-(glycyl)5-D-alanyl-D-alanine → peptidoglycan + undecaprenyl diphosphate in the cell. peptidoglycan_sync, no gene assigned.
- (R)-3-hydroxymyristoyl-ACP + UDP-N-acetyl-D-glucosamine → UDP-3-O-(3-hydroxymyristoyl)-N-acetylglucosamine + an [acyl-carrier protein] in the cell. 2.3.1.129, no gene assigned.
- L-glutamate → Glu in the cell. Glubm, no gene assigned.
- L-alanine + glutathione → (5-L-glutamyl)-L-alanine + cysteinylglycine in the cell. 2.3.2.2b, no gene assigned.
- (5-L-glutamyl)-L-alanine → 5-oxoproline + L-alanine in the cell. 2.3.2.4a, no gene assigned.
- L-alanine ⇌ D-alanine in the cell. 5.1.1.1, no gene assigned.
- ATP + 2 D-alanine → ADP + D-alanyl-D-alanine + phosphate O4P in the cell. 6.3.2.4, no gene assigned.
- ATP + D-alanyl-D-alanine + UDP-N-acetylmuramoyl-L-alanyl-gamma-D-glutamyl-L-lysine → ADP + UDPMurAc(oyl-L-Ala-D-gamma-Glu-L-Lys-D-Ala-D-Ala) + phosphate O4P in the cell. 6.3.2.10b, no gene assigned.
- ATP + D-alanyl-D-alanine + UDP-N-acetylmuramoyl-L-alanyl-D-glutamyl-L-lysine → ADP + UDP-N-acetylmuramoyl-L-alanyl-D-glutamyl-L-lysyl-D-alanyl-D-alanine + phosphate O4P in the cell. 6.3.2.10c, no gene assigned.
- D-alanyl-D-alanine + H2O ⇌ 2 D-alanine in the cell. 3.4.16.4, no gene assigned.
- ATP + L-alanine → AMP + L-alanyl-tRNAala + diphosphate in the cell. tRNA 6.1.1.7, no gene assigned.
- ATP + L-alanine + UDP-N-acetylmuramate → ADP + UDP-N-acetylmuramoyl-L-alanine + phosphate O4P in the cell. 6.3.2.8, no gene assigned.
- L-alanine + pimeloyl-CoA → 7-keto-8-aminopelargonate + CO2 + CoA in the cell. 2.3.1.47, no gene assigned.
- L-alanine → Ala in the cell. Alabm, no gene assigned.
- L-aspartate + glutathione → (5-L-glutamyl)-L-aspartate + cysteinylglycine in the cell. 2.3.2.2c, no gene assigned.
- (5-L-glutamyl)-L-aspartate → 5-oxoproline + L-aspartate in the cell. 2.3.2.4b, no gene assigned.
- L-aspartate → CO2 + beta-alanine in the cell. 4.1.1.11, no gene assigned.
- ATP + R-pantoate + beta-alanine → AMP + diphosphate + pantothenate in the cell. 6.3.2.1, no gene assigned.
- ATP + pantothenate → ADP + D-4'-phosphopantothenate in the cell. 2.7.1.33, no gene assigned.
- H2O + H+ + NAD+ + beta-aminopropion aldehyde ⇌ NADH + beta-alanine in the cell. 1.2.1.3d, no gene assigned.
- L-aspartate → CO2 + beta-alanine in the cell. 4.1.1.15b, no gene assigned.
- ATP + L-aspartate → ADP + L-aspartyl-4-phosphate in the cell. 2.7.2.4, no gene assigned.
- L-aspartyl-4-phosphate + NADPH → H+ + L-aspartate-semialdehyde + NADP+ + phosphate O4P in the cell. 1.2.1.11, no gene assigned.
- L-aspartate-semialdehyde + NADPH → H+ + NADP+ + homoserine in the cell. 1.1.1.3a, no gene assigned.
- NAD+ + homoserine ⇌ H+ + L-aspartate-semialdehyde + NADH in the cell. 1.1.1.3b, no gene assigned.
- L-aspartate-semialdehyde + pyruvate → 2 H2O + L-2,3-dihydrodipicolinate in the cell. 4.2.1.52, no gene assigned.
- L-2,3-dihydrodipicolinate + NADPH → H+ + NADP+ + tetrahydrodipicolinate in the cell. 1.3.1.26a, no gene assigned.
- H+ + NAD+ + tetrahydrodipicolinate ⇌ L-2,3-dihydrodipicolinate + NADH in the cell. 1.3.1.26b, no gene assigned.
- ATP + homoserine → ADP + O-phospho-L-homoserine in the cell. 2.7.1.39, no gene assigned.
- H2O + O-phospho-L-homoserine → L-threonine + phosphate O4P in the cell. 4.2.3.1a, no gene assigned.
- L-threonine → 2-oxobutanoate + ammonia H3N in the cell. 4.3.1.19a, no gene assigned.
- 2-oxobutanoate + pyruvate → 2-aceto-2-hydroxy-butyrate in the cell. 2.2.1.6e, no gene assigned.
- 2-aceto-2-hydroxy-butyrate + NADPH → 2,3-dihydroxy-3-methylvalerate + H+ + NADP+ in the cell. 1.1.1.86b, no gene assigned.
- 2,3-dihydroxy-3-methylvalerate → 2-keto-3-methyl-valerate + H2O in the cell. 4.2.1.9b, no gene assigned.
- ATP + CO2 + ammonia H3N → ADP + carbamoyl-phosphate in the cell. 2.7.2.2a, no gene assigned.
- L-aspartate + carbamoyl-phosphate → N-carbamoyl-L-aspartate + phosphate O4P in the cell. 2.1.3.2, no gene assigned.
- H2O + dihydroorotate ⇌ N-carbamoyl-L-aspartate in the cell. 3.5.2.3, no gene assigned.
- ATP + H+ + carbamate ⇌ ADP + carbamoyl-phosphate in the cell. 2.7.2.2b, no gene assigned.
- H2O + O2 + pyridoxamine ⇌ H2O2 + ammonia H3N + pyridoxal in the cell. 1.4.3.5d, no gene assigned.
- ammonia H3N ⇌ NH4+ in the cell. ammonia, no gene assigned.
- O2 + pyridoxine ⇌ H2O2 + pyridoxal in the cell. 1.4.3.5c, no gene assigned.
- ATP + L-threonine → AMP + L-threonyl-tRNAthr + diphosphate in the cell. tRNA 6.1.1.3, no gene assigned.
- ATP + L-threonine ⇌ ADP + L-threonine O-3-phosphate in the cell. RXN-8626, no gene assigned.
- L-threonine O-3-phosphate → CO2 + (R)-1-amino-2-propanol O-2-phosphate in the cell. 4.1.1.81, no gene assigned.
- ATP + (R)-1-amino-2-propanol O-2-phosphate + adenosyl-cobyrate → ADP + adenosylcobinamide + phosphate O4P in the cell. 6.3.1.10a, no gene assigned.
- ATP + adenosylcobinamide → ADP + adenosyl-cobinamide phosphate in the cell. 2.7.1.156, no gene assigned.
- GTP + adenosyl-cobinamide phosphate → adenosylcobinamide-GDP + diphosphate in the cell. 2.7.7.62, no gene assigned.
- L-threonine + glutathione → (5-L-glutamyl)-L-threonine + cysteinylglycine in the cell. 2.3.2.2g, no gene assigned.
- (5-L-glutamyl)-L-threonine → 5-oxoproline + L-threonine in the cell. 2.3.2.4f, no gene assigned.
- L-threonine → Thr in the cell. Thrbm, no gene assigned.
- acetyl-CoA + homoserine ⇌ O-acetyl-L-homoserine + CoA in the cell. 2.3.1.31, no gene assigned.
- ATP + L-aspartate → AMP + L-aspartyl-tRNAasp + diphosphate in the cell. tRNA 6.1.1.12, no gene assigned.
- L-aspartate + O2 → H2O2 + iminoaspartate in the cell. 1.4.3.-, no gene assigned.
- dihydroxy-acetone phosphate + iminoaspartate → 2 H2O + phosphate O4P + quinolinate in the cell. QUINOLINATE-SYNTHA-RXN, no gene assigned.
- L-aspartate → Asp in the cell. Aspbm, no gene assigned.
- L-arginine + glutathione → (5-L-glutamyl)-L-arginine + cysteinylglycine in the cell. 2.3.2.2d, no gene assigned.
- (5-L-glutamyl)-L-arginine → 5-oxoproline + L-arginine in the cell. 2.3.2.4c, no gene assigned.
- L-arginine → Arg in the cell. Argbm, no gene assigned.
- L-asparagine + glutathione → (5-L-glutamyl)-L-asparagine + cysteinylglycine in the cell. 2.3.2.2e, no gene assigned.
- (5-L-glutamyl)-L-asparagine → 5-oxoproline + L-asparagine in the cell. 2.3.2.4d, no gene assigned.
- ATP + L-asparagine → AMP + L-asparaginyl-tRNAasn + diphosphate in the cell. tRNA 6.1.1.22, no gene assigned.
- L-asparagine → Asn in the cell. Asnbm, no gene assigned.
- L-lysine + glutathione → (5-L-glutamyl)-L-lysine + cysteinylglycine in the cell. 2.3.2.2f, no gene assigned.
- (5-L-glutamyl)-L-lysine → 5-oxoproline + L-lysine in the cell. 2.3.2.4e, no gene assigned.
- ATP + L-lysine → AMP + L-lysyl-tRNAlys + diphosphate in the cell. tRNA 6.1.1.6, no gene assigned.
- L-lysine → CO2 + cadaverine in the cell. 4.1.1.18, no gene assigned.
- L-lysine → Lys in the cell. Lysbm, no gene assigned.
- L-serine + glutathione → (5-L-glutamyl)-L-serine + cysteinylglycine in the cell. 2.3.2.2h, no gene assigned.
- (5-L-glutamyl)-L-serine → 5-oxoproline + L-serine in the cell. 2.3.2.4g, no gene assigned.
- L-serine + acetyl-CoA → O-acetyl-L-serine + CoA in the cell. 2.3.1.30, no gene assigned.
- ATP + L-serine → AMP + L-seryl-tRNAser + diphosphate in the cell. tRNA 6.1.1.11, no gene assigned.
- L-serine + Indole → H2O + L-tryptophan in the cell. 4.2.1.20c, no gene assigned.
- ATP + L-tryptophan → AMP + L-tryptophanyl-tRNAtrp + diphosphate in the cell. tRNA 6.1.1.2, no gene assigned.
- L-tryptophan + glutathione → (5-L-glutamyl)-L-tryptophan + cysteinylglycine in the cell. 2.3.2.2m, no gene assigned.
- (5-L-glutamyl)-L-tryptophan → 5-oxoproline + L-tryptophan in the cell. 2.3.2.4l, no gene assigned.
- L-tryptophan → Trp in the cell. Trpbm, no gene assigned.
- L-serine → Ser in the cell. Serbm, no gene assigned.
- L-glutamine + glutathione → (5-L-glutamyl)-L-glutamine + cysteinylglycine in the cell. 2.3.2.2k, no gene assigned.
- (5-L-glutamyl)-L-glutamine → 5-oxoproline + L-glutamine in the cell. 2.3.2.4j, no gene assigned.
- D-glutamine ⇌ L-glutamine in the cell. 5.1.1.9, no gene assigned.
- ATP + L-glutamine + tRNAgln ⇌ AMP + L-glutaminyl-tRNAgln + diphosphate in the cell. tRNA.6.1.1.18, no gene assigned.
- L-glutamine + phosphoribulosylformimino-AICAR-P → D-erythro-imidazole-glycerol-phosphate + L-glutamate + aminoimidazole carboxamide ribonucleotide in the cell. 2.4.2.-a, no gene assigned.
- D-erythro-imidazole-glycerol-phosphate → H2O + imidazole acetol-phosphate in the cell. 4.2.1.19, no gene assigned.
- 2 ATP + H2O + HCO3- + L-glutamine → 2 ADP + L-glutamate + carbamoyl-phosphate + phosphate O4P in the cell. 6.3.5.5, no gene assigned.
- ATP + H2O + L-glutamine + xanthosine-5-phosphate → AMP + GMP + L-glutamate + diphosphate in the cell. 6.3.5.2, no gene assigned.
- 4 ATP + 4 H2O + 4 L-glutamine + adenosyl-cobyrinate a,c-diamide → 4 ADP + 4 L-glutamate + adenosyl-cobyrate + 4 phosphate O4P in the cell. 6.3.5.10, no gene assigned.
- ATP + (R)-1-Aminopropan-2-ol + adenosyl-cobyrate → ADP + adenosylcobinamide + phosphate O4P in the cell. 6.3.1.10b, no gene assigned.
- L-glutamine → Gln in the cell. Glnbm, no gene assigned.
- L-proline + glutathione → (5-L-glutamyl)-L-proline + cysteinylglycine in the cell. 2.3.2.2l, no gene assigned.
- (5-L-glutamyl)-L-proline → 5-oxoproline + L-proline in the cell. 2.3.2.4k, no gene assigned.
- H+ + L-proline + NAD+ ⇌ NADH + pyrroline 5-carboxylate in the cell. 1.5.1.2a2, no gene assigned.
- NADPH + pyrroline 5-carboxylate → H+ + L-proline + NADP+ in the cell. 1.5.1.2a1, no gene assigned.
- ATP + L-proline → AMP + L-prolyl-tRNApro + diphosphate in the cell. tRNA 6.1.1.15, no gene assigned.
- L-proline → Pro in the cell. Probm, no gene assigned.
- L-phenylalanine + glutathione → (5-L-glutamyl)-L-phenylalanine + cysteinylglycine in the cell. 2.3.2.2n, no gene assigned.
- (5-L-glutamyl)-L-phenylalanine → 5-oxoproline + L-phenylalanine in the cell. 2.3.2.4m, no gene assigned.
- ATP + L-phenylalanine → AMP + L-phenylalanyl-tRNAphe + diphosphate in the cell. tRNA 6.1.1.20, no gene assigned.
- L-phenylalanine → Phe in the cell. Phebm, no gene assigned.
- L-tyrosine + glutathione → (5-L-glutamyl)-L-tyrosine + cysteinylglycine in the cell. 2.3.2.2o, no gene assigned.
- (5-L-glutamyl)-L-tyrosine → 5-oxoproline + L-tyrosine in the cell. 2.3.2.4n, no gene assigned.
- 4-hydroxyphenylpyruvate ⇌ L-tyrosine in the cell. 2.6.1.1d, no gene assigned.
- ATP + L-tyrosine → AMP + L-tyrosyl-tRNAtyr + diphosphate in the cell. tRNA 6.1.1.1, no gene assigned.
- L-tyrosine → Tyr in the cell. Tyrbm, no gene assigned.
- L-valine + glutathione → (5-L-glutamyl)-L-valine + cysteinylglycine in the cell. 2.3.2.2q, no gene assigned.
- (5-L-glutamyl)-L-valine → 5-oxoproline + L-valine in the cell. 2.3.2.4p, no gene assigned.
- ATP + L-valine → AMP + L-valyl-tRNAval + diphosphate in the cell. tRNA 6.1.1.9, no gene assigned.
- L-valine → Val in the cell. Valbm, no gene assigned.
- L-isoleucine + glutathione → (5-L-glutamyl)-L-isoleucine + cysteinylglycine in the cell. 2.3.2.2r, no gene assigned.
- (5-L-glutamyl)-L-isoleucine → 5-oxoproline + L-isoleucine in the cell. 2.3.2.4q, no gene assigned.
- ATP + L-isoleucine → AMP + L-isoleucyl-tRNAile + diphosphate in the cell. tRNA 6.1.1.5, no gene assigned.
- L-isoleucine → Ile in the cell. Ilebm, no gene assigned.
- L-leucine + glutathione → (5-L-glutamyl)-L-leucine + cysteinylglycine in the cell. 2.3.2.2s, no gene assigned.
- (5-L-glutamyl)-L-leucine → 5-oxoproline + L-leucine in the cell. 2.3.2.4r, no gene assigned.
- ATP + L-leucine → AMP + L-leucyl-tRNAleu + diphosphate in the cell. tRNA 6.1.1.4, no gene assigned.
- L-leucine → Leu in the cell. Leubm, no gene assigned.
- glutathione → R-S-glutathione in the cell. 2.5.1.18, no gene assigned.
- H2O + R-S-glutathione → L-glutamate + R-S-cysteinylglycine in the cell. 2.3.2.2u, no gene assigned.
- H2O + R-S-cysteinylglycine → R-S-cysteine + glycine in the cell. 3.4.11.2b, no gene assigned.
- ATP + glycine → AMP + diphosphate + glycyl-tRNAgly in the cell. tRNA 6.1.1.14, no gene assigned.
- H-protein-lipoyllysine + glycine → CO2 + H-Protein-S-aminomethyldihydrolipoyllysine in the cell. 1.4.4.2, no gene assigned.
- glycine → Gly in the cell. Glybm, no gene assigned.
- H2O2 + 2 glutathione → 2 H2O + glutathione disulfide in the cell. 1.11.1.9, no gene assigned.
- L-cysteine → Cys in the cell. Cysbm, no gene assigned.
- NADPH + thioredoxin disulfide → H+ + NADP+ + thioredoxin in the cell. 1.8.1.9, no gene assigned.
- 3 O2 + protoheme IX + 3 thioredoxin → CO + Fe2+ + 3 H2O + biliverdin + 3 thioredoxin disulfide in the cell. 1.14.99.3, no gene assigned.
- Fe2+ + protoporphyrin IX → 2 H+ + protoheme IX in the cell. 4.99.1.1, no gene assigned.
- (E,E)-farnesyl diphosphate + H2O + protoheme IX → diphosphate + heme o in the cell. 2.5.1.-d, no gene assigned.
- heme o → heme a in the cell. COX15, no gene assigned.
- heme a → hemebm in the cell. hemebm, no gene assigned.
- biliverdin + thioredoxin → (3Z)-phycocyanobilin + thioredoxin disulfide in the cell. 1.3.7.5, no gene assigned.
- (3Z)-phycocyanobilin → PhCybibm in the cell. PhCybibm, no gene assigned.
- 2 Fd* + 2 H+ + thioredoxin disulfide → 2 Fd + thioredoxin in the cell. Thiored, no gene assigned.
- phytoene + thioredoxin ⇌ phytofluene + thioredoxin disulfide in the cell. CrtP1, no gene assigned.
- phytofluene + thioredoxin ⇌ thioredoxin disulfide + zeta-carotene in the cell. CrtP2, no gene assigned.
- O2 + thioredoxin disulfide + zeta-carotene → 2 H2O + neurosporene + thioredoxin in the cell. 1.14.99.30a, no gene assigned.
- O2 + neurosporene + thioredoxin disulfide → 2 H2O + thioredoxin + trans-lycopene in the cell. 1.14.99.30b, no gene assigned.
- trans-lycopene → gamma-carotene in the cell. CrtLa, no gene assigned.
- gamma-carotene → beta-carotene in the cell. CrtLb, no gene assigned.
- beta-carotene → beta-cryptoxanthin in the cell. CrtRa, no gene assigned.
- beta-cryptoxanthin → zeaxanthin in the cell. CrtRb, no gene assigned.
- beta-carotene → echinenone in the cell. CrtOa, no gene assigned.
- echinenone → canthaxanthin in the cell. CrtOb, no gene assigned.
- canthaxanthin → phoenicoxanthin in the cell. CrtRe, no gene assigned.
- phoenicoxanthin → astaxanthin in the cell. CrtRf, no gene assigned.
- astaxanthin → Astxbm in the cell. Astxbm, no gene assigned.
- canthaxanthin → Cxntbm in the cell. Cxntbm, no gene assigned.
- echinenone → 3-hydroxyechinenone in the cell. CrtRc, no gene assigned.
- 3-hydroxyechinenone → adonixanthin in the cell. CrtRd, no gene assigned.
- adonixanthin → Adnxbm in the cell. Adnxbm, no gene assigned.
- 3-hydroxyechinenone → 3hxcbm in the cell. 3hxcbm, no gene assigned.
- gamma-carotene ⇌ (2'S)-deoxymyxol 2'-(2,4-di-O-methyl-alpha-L-fucoside) in the cell. gCar, no gene assigned.
- (2'S)-deoxymyxol 2'-(2,4-di-O-methyl-alpha-L-fucoside) ⇌ (3R,2'S)-myxol 2'-(2,4-di-O-methyl-alpha-L-fucoside) in the cell. CrtRg, no gene assigned.
- trans-lycopene → Lycopbm in the cell. Carotenebm, no gene assigned.
- O2 + neurosporene + thioredoxin disulfide → 2 H2O + thioredoxin + trans-lycopene in the cell. crtHb, no gene assigned.
- O2 + thioredoxin disulfide + zeta-carotene → 2 H2O + neurosporene + thioredoxin in the cell. crtHa, no gene assigned.
- NADPH + biliverdin → H+ + NADP+ + bilirubin in the cell. 1.3.1.24a, no gene assigned.